2-Oxo-glutaric acid + L-Cysteine-sulfinic acid = L-Glutamic acid + 3-Sulfinyl-pyruvic acid ( Methionine and Cysteine metabolism )

Organism: Homo sapiens
Source: INOH (Pathway Commons 12) MI0029600

Steps:

Reaction 1: Transference
2-Oxo-glutaric acid + L-Cysteine-sulfinic acid <=> 3-Sulfinyl-pyruvic acid + L-Glutamic acid
Compartment: cell
Enzyme or catalyst: GOT2 | GOT1
Where:
  L-Cysteine-sulfinic acid = 3-sulfino-L-alanine

Participating genes (2): GOT1, GOT2